Organism: Kajikia audax (Striped marlin) (Tetrapturus audax)

Sub-pathway: isocitrate from oxaloacetate
Step 1 of 2: Citrate synthase, mitochondrial, gene cs, UniProt Q6S9V5, EC 2.3.3.1
  oxaloacetate + acetyl-CoA + H2O = citrate + CoA + H(+) [RHEA:16845]
  Location: Mitochondrion matrix

Pathway: tricarboxylic acid cycle (carbohydrate metabolism) in Kajikia audax (Striped marlin) (Tetrapturus audax).
